Agonism, Estrogen receptor leads to Increased, ER binding to DNA (classical pathway)
Key event relationship 3528, AOP-Wiki
Upstream event: Agonism, Estrogen receptor
Downstream event: Increased, ER binding to DNA (classical pathway)

Part of:
- Estrogen receptor activation leading to breast cancer (AOP 200)